Relations between molecules in a Homo sapiens pathway from PathBank.
The pairs below are inferred automatically from reactions and complexes. Any citations are for those, not for the pair itself.

ABAT catalyses a step that precedes the step catalysed by ALDH2, AOX1; ALDH6A1 [PMID 1527093, 6418146, 10947204, 11238307, 15304357].
ACAA2 catalyses a step that precedes the step catalysed by ACAT1 [PMID 676035, 3709573, 4721607, 7649996, 7775433, 7923814 and 14 more]; ALDH6A1 [PMID 1527093, 4721607, 6418146, 7649996, 7775433, 7923814 and 11 more]; DBT [PMID 1429740, 2188967, 2914958, 4721607, 7649996, 7775433 and 15 more]; HMGCS2 [PMID 7649996, 7775433, 7893153, 7923814, 9469587, 9568246 and 10 more]; PCCA, PCCB [PMID 3460076, 8188292, 9469587, 9819701, 10407780].
ACAD8 catalyses a step that precedes the step catalysed by ACADM, ACADS, ACADSB; ECHS1 [PMID 2565344, 3035565, 7558027, 7698750, 8276399, 8824301 and 8 more].
ACADM catalyses a step that precedes the step catalysed by ACAD8, ACADSB [PMID 1047780, 2565344, 3035565, 7698750, 8276399, 8973539 and 10 more]; ACADS [PMID 1047780, 2565344, 3035565, 7698750, 8276399, 8973539 and 9 more]; ECHS1 [PMID 1047780, 2565344, 3035565, 3597357, 7558027, 7698750 and 19 more]; IVD [PMID 1047780, 8973539, 9214289, 9469587, 9819701, 10407780 and 1 more].
ACADS catalyses a step that precedes the step catalysed by ACAD8, ACADSB [PMID 2565344, 3035565, 7698750, 8276399, 12359132, 12359260 and 1 more]; ACADM [PMID 2565344, 3035565, 7698750, 8276399, 12359132, 12359260 and 3 more]; ECHS1 [PMID 2565344, 3035565, 3597357, 7558027, 7698750, 8276399 and 9 more]; IVD.
ACADSB catalyses a step that precedes the step catalysed by ACAD8 [PMID 1047780, 2565344, 3035565, 7698750, 8276399, 8973539 and 8 more]; ACADM [PMID 1047780, 1730577, 1912723, 2565344, 3035565, 7318031 and 14 more]; ACADS [PMID 1047780, 2565344, 3035565, 7698750, 8276399, 8973539 and 9 more]; ECHS1 [PMID 1047780, 1730577, 1912723, 1988037, 2112956, 2565344 and 21 more]; IVD [PMID 1047780, 8973539, 9214289, 9469587, 9819701, 10407780 and 1 more].
ACAT1 catalyses a step that precedes the step catalysed by ACAA2 [PMID 676035, 3597357, 3709573, 4062874, 4721607, 7649996 and 17 more]; ALDH2; ALDH6A1 [PMID 676035, 1527093, 6418146, 10947204, 17371050, 20167786 and 1 more]; BCKDHA, DBT [PMID 676035, 1429740, 2188967, 2365818, 2914958, 3718468 and 8 more]; BCKDHB [PMID 676035, 1429740, 2188967, 2365818, 2699399, 2914958 and 10 more]; DLD [PMID 676035, 1429740, 1542694, 2188967, 2365818, 2914958 and 19 more]; HMGCS2 [PMID 676035, 3709573, 5725512, 7893153, 11479731, 17371050]; OXCT1 [PMID 10964512, 11756565].
ALDH6A1 catalyses a step that precedes the step catalysed by ACADM [PMID 1527093, 2565344, 3035565, 7698750, 8276399, 10947204 and 3 more]; ACAT1 [PMID 676035, 1527093, 6418146, 10947204, 17371050]; HMGCS2 [PMID 1527093, 6418146, 7893153, 10947204]; MCCC1, MCCC2 [PMID 10947204, 11170888]; PCCA, PCCB [PMID 1527093, 3460076, 6765947, 8188292, 8434582, 10947204 and 2 more].
AUH catalyses a step that precedes the step catalysed by HMGCL [PMID 3082934, 8027038, 11129331, 11738050, 12434311].
BCAT1 catalyses a step that precedes the step catalysed by BCKDHA, BCKDHB [PMID 2365818, 6933702, 9621512].
BCKDHA catalyses a step that precedes the step catalysed by BCKDHB [PMID 1429740, 2699399, 2914958, 9665099]; PCCA, PCCB [PMID 3718468, 8434582].
BCKDHB catalyses a step that precedes the step catalysed by BCKDHA; PCCA, PCCB [PMID 3718468, 8434582].
DBT catalyses a step that precedes the step catalysed by ACAD8 [PMID 1429740, 2365818, 2914958, 11013134]; ACADM [PMID 1429740, 2914958, 11013134]; ACADSB [PMID 1429740, 2914958, 9621512, 11013134]; ACADS, DLD; IVD [PMID 1429740, 2365818, 2914958, 7640268, 9214289]; PCCA, PCCB [PMID 3718468, 8434582].
DLD catalyses a step that precedes the step catalysed by BCKDHA, HSD17B10; BCKDHB [PMID 1429740, 2699399, 2914958, 9665099, 15355973]; HMGCS2 [PMID 3174635, 7893153, 9045657, 11479731, 12372595, 16049940 and 1 more]; PCCA, PCCB [PMID 3718468, 8434582].
ECHS1 catalyses a step that precedes the step catalysed by ABAT; ACADM [PMID 1047780, 2565344, 3035565, 7698750, 7923814, 8188708 and 15 more]; ALDH2 [PMID 12654921, 20195903, 20490924]; ALDH6A1 [PMID 1527093, 6418146, 8188708, 10947204, 11580916]; AOX1 [PMID 4452359, 6137188, 7567999, 7834997, 8962082, 11750882]; HIBCH [PMID 8824301, 13457352, 26251176]; HMGCS2 [PMID 7893153, 20195903, 20490924]; HSD17B10 [PMID 1121275, 4452359, 6137188, 7558027, 7567999, 7649996 and 26 more].
HIBADH catalyses a step that precedes the step catalysed by ABAT [PMID 7527207, 16466957]; ALDH2, AOX1; ALDH6A1 [PMID 1527093, 7527207, 10947204, 13416257, 16466957].
HIBCH catalyses a step that precedes the step catalysed by ACAA2 [PMID 13457352, 18371312]; ACAT1 [PMID 3709573, 5725512, 8824301, 13457352, 17371050]; ALDH2, ECHS1; ALDH6A1 [PMID 1527093, 8824301, 10947204, 13457352]; BCKDHA, BCKDHB, DBT [PMID 2188967, 2365818, 3718468, 7918575, 8824301, 9621512 and 4 more]; DLD [PMID 2188967, 2365818, 3174635, 3718468, 7918575, 8076640 and 12 more]; HIBADH [PMID 8824301, 13416257, 13457352, 16466957].
HMGCL catalyses a step that precedes the step catalysed by ACAA2 [PMID 4721607, 7649996, 7775433, 7923814, 8241273, 8440722 and 10 more]; ACAT1 [PMID 676035, 8027038, 8440722, 11129331, 17371050, 20167786 and 1 more]; HMGCS2 [PMID 7893153, 8027038, 8440722, 11129331, 11479731]; OXCT1 [PMID 6016620, 8027038, 8440722, 8751852, 10964512, 11129331 and 1 more].
HMGCS2 catalyses a step that precedes the step catalysed by ACAA2 [PMID 7649996, 7775433, 7893153, 7923814, 9469587, 9568246 and 10 more]; ACADSB, ALDH2; ACAT1 [PMID 676035, 3709573, 5725512, 7893153, 11479731, 17371050]; ALDH6A1 [PMID 1527093, 6418146, 7893153, 10947204, 11479731]; BCKDHA, DBT [PMID 1429740, 2188967, 2365818, 2914958, 3718468, 7893153 and 6 more]; BCKDHB [PMID 1429740, 2188967, 2365818, 2699399, 2914958, 3718468 and 8 more]; DLD [PMID 1429740, 1542694, 2188967, 2365818, 2914958, 3174635 and 17 more]; HMGCL [PMID 7893153, 8027038, 8440722, 11129331, 11479731].
HSD17B10 catalyses a step that precedes the step catalysed by ACAA2 [PMID 7567999, 7649996, 7775433, 7846063, 7923814, 7946524 and 15 more]; ALDH2, DLD; HMGCS2 [PMID 7893153, 17143551, 17143552].
IVD catalyses a step that precedes the step catalysed by ACADM, ACADS, ACADSB.
MCEE catalyses a step that precedes the step catalysed by MMUT [PMID 1346616, 1670635, 1970180, 1977311, 2567699, 7909321 and 13 more].
MMUT catalyses a step that precedes the step catalysed by OXCT1 [PMID 1346616, 2567699, 6016620, 8751852, 8990001, 10964512 and 7 more].
OXCT1 catalyses a step that precedes the step catalysed by ACAA2 [PMID 18371312]; ACAT1 [PMID 3709573, 6016620, 8751852, 10964512, 11756565, 17371050]; HMGCS2 [PMID 6016620, 7893153, 8751852, 10964512, 11479731, 11756565].
Each of PCCA, PCCB catalyses a step that precedes the step catalysed by MCEE [PMID 3460076, 6765947, 8188292, 8434582, 11481338, 13752080 and 2 more].
Coenzyme A is consumed under control of ACAA2, ALDH6A1, DBT.
acetoacetic acid is consumed under control of OXCT1 [PMID 8751852, 11756565].
acetoacetyl-CoA is consumed under control of HMGCS2.
acetyl-CoA is consumed under control of ACAT1, HMGCS2.
water is consumed under control of ALDH2, ALDH6A1, HMGCS2.
succinyl-CoA is consumed under control of OXCT1.
(2S,3S)-3-hydroxy-2-methylbutanoyl-CoA is consumed under control of HSD17B10 [PMID 12696021, 15342248].
(R)-methylmalonyl-CoA is consumed under control of MMUT [PMID 1670635, 1970180, 1977311, 2567699, 7909321, 8990001 and 10 more].
(S)-methylmalonyl-CoA is consumed under control of MCEE [PMID 11481338, 13934211].
(3S)-3-hydroxy-3-methylglutaryl-CoA is consumed under control of HMGCL [PMID 8440722, 11111079, 11129331].
2-methylacetoacetyl-CoA is consumed under control of ACAA2, HSD17B10.
2-methylbutanoyl-CoA is consumed under control of ACADM, ACADS, ACADSB.
2-methylcrotonoyl-CoA is consumed under control of ACADM, ECHS1.
isobutyryl-CoA is consumed under control of ACAD8, ACADM, ACADS, ACADSB.
3-methylbut-2-enoyl-CoA is consumed under control of ACADM, MCCC1, MCCC2.
isovaleryl-CoA is consumed under control of ACADM, IVD.
trans-3-methylglutaconyl-CoA is consumed under control of AUH [PMID 3082934, 11738050, 12434311].
propionyl-CoA is consumed under control of PCCA, PCCB [PMID 6765947, 13752080, 16023992].
Each of L-leucine, L-valine, L-isoleucine is consumed under control of BCAT1 [PMID 6933702, 9165094].
NAD(+) is consumed under control of ALDH2, ALDH6A1, DLD.
Each of L-glutamic acid, (S)-3-aminoisobutyric acid is consumed under control of ABAT.
Each of 3-methyl-2-oxobutanoic acid, lipoamide, 3-methyl-2-oxovaleric acid, 4-methyl-2-oxopentanoic acid, 2-methyl-1-hydroxypropylthiamine diphosphate, 3-Methyl-1-hydroxybutyl-ThPP, thiamine(1+) diphosphate is consumed under control of BCKDHA, BCKDHB.
hydrogencarbonate is consumed under control of MCCC1, MCCC2 [PMID 7059658, 7356336, 11170888, 11181649, 11406611, 16023992]; PCCA, PCCB [PMID 3460076, 8188292, 8434582].
Each of S(8)-(2-methylpropanoyl)dihydrolipoamide, S(8)-(3-methylbutanoyl)dihydrolipoamide, S(8)-(2-methylbutanoyl)dihydrolipoamide is consumed under control of DBT.
dihydrolipoamide is consumed under control of DLD [PMID 15355973].
methacrylyl-CoA is consumed under control of ACADM; ECHS1 [PMID 9073515, 26251176].
(S)-methylmalonaldehydic acid is consumed under control of ABAT, ALDH2, ALDH6A1, AOX1.
(S)-3-hydroxyisobutyryl-CoA is consumed under control of HIBCH [PMID 8824301].
3-hydroxyisovaleryl-CoA is consumed under control of ECHS1.
2-oxoglutaric acid is consumed under control of ABAT, BCAT1.
(S)-3-hydroxyisobutyric acid is consumed under control of ECHS1, HIBADH.
Coenzyme A is used to produce 2-methylbutanoyl-CoA, NADH, acetyl-CoA, dihydrolipoamide, hydrogencarbonate, isobutyryl-CoA, isovaleryl-CoA, propionyl-CoA.
Each of acetoacetic acid, succinyl-CoA is used to produce acetoacetyl-CoA, succinic acid.
acetoacetyl-CoA is used to produce (3S)-3-hydroxy-3-methylglutaryl-CoA, Coenzyme A.
acetyl-CoA is used to produce (3S)-3-hydroxy-3-methylglutaryl-CoA, Coenzyme A, acetoacetyl-CoA.
water is used to produce (3S)-3-hydroxy-3-methylglutaryl-CoA, Coenzyme A, NADH, methylmalonic acid, propionyl-CoA; hydrogencarbonate [PMID 7011879, 7574487, 7672338, 10677517, 10938543, 11101628 and 10 more].
(2S,3S)-3-hydroxy-2-methylbutanoyl-CoA is used to produce 2-methylacetoacetyl-CoA [PMID 12696021, 15342248].
(R)-methylmalonyl-CoA is used to produce succinyl-CoA.
(S)-methylmalonyl-CoA is used to produce (R)-methylmalonyl-CoA [PMID 11481338, 13934211].
(3S)-3-hydroxy-3-methylglutaryl-CoA is used to produce acetoacetic acid [PMID 8440722]; acetyl-CoA.
2-methylacetoacetyl-CoA is used to produce acetyl-CoA; (2S,3S)-3-hydroxy-2-methylbutanoyl-CoA [PMID 12696021, 15342248]; propionyl-CoA [PMID 17371050].
2-methylbutanoyl-CoA is used to produce 2-methylcrotonoyl-CoA.
2-methylcrotonoyl-CoA is used to produce (2S,3S)-3-hydroxy-2-methylbutanoyl-CoA, 2-methylbutanoyl-CoA.
isobutyryl-CoA is used to produce methacrylyl-CoA.
3-methylbut-2-enoyl-CoA is used to produce isovaleryl-CoA, trans-3-methylglutaconyl-CoA.
Each of isovaleryl-CoA, 3-hydroxyisovaleryl-CoA is used to produce 3-methylbut-2-enoyl-CoA.
trans-3-methylglutaconyl-CoA is used to produce (3S)-3-hydroxy-3-methylglutaryl-CoA.
propionyl-CoA is used to produce (S)-methylmalonyl-CoA [PMID 6765947, 13752080, 16023992].
L-leucine is used to produce 4-methyl-2-oxopentanoic acid, L-glutamic acid.
NAD(+) is used to produce NADH, hydrogencarbonate, hydron, lipoamide, methylmalonic acid, propionyl-CoA.
L-glutamic acid is used to produce (S)-3-aminoisobutyric acid, 2-oxoglutaric acid.
L-valine is used to produce 3-methyl-2-oxobutanoic acid, L-glutamic acid.
Each of 3-methyl-2-oxobutanoic acid, 3-methyl-2-oxovaleric acid is used to produce 2-methyl-1-hydroxypropylthiamine diphosphate.
L-isoleucine is used to produce 3-methyl-2-oxovaleric acid, L-glutamic acid.
lipoamide is used to produce S(8)-(2-methylbutanoyl)dihydrolipoamide, S(8)-(2-methylpropanoyl)dihydrolipoamide, S(8)-(3-methylbutanoyl)dihydrolipoamide [PMID 11839747, 12387880, 15576032]; thiamine(1+) diphosphate.
hydrogencarbonate is used to produce (S)-methylmalonyl-CoA; trans-3-methylglutaconyl-CoA [PMID 7356336, 11181649, 11406611, 16023992].
S(8)-(2-methylpropanoyl)dihydrolipoamide is used to produce isobutyryl-CoA; dihydrolipoamide [PMID 1429740, 1943690, 2699399, 7963542, 9665099, 10966480].
dihydrolipoamide is used to produce NADH, hydron; lipoamide [PMID 15355973].
S(8)-(3-methylbutanoyl)dihydrolipoamide is used to produce isovaleryl-CoA; dihydrolipoamide [PMID 1943690].
methacrylyl-CoA is used to produce isobutyryl-CoA; (S)-3-hydroxyisobutyryl-CoA [PMID 9073515, 26251176].
(S)-methylmalonaldehydic acid is used to produce (S)-3-aminoisobutyric acid, 2-oxoglutaric acid, NADH, hydrogen peroxide, hydrogencarbonate, methylmalonic acid, propionyl-CoA.
(S)-3-hydroxyisobutyryl-CoA is used to produce (S)-3-hydroxyisobutyric acid, Coenzyme A.
S(8)-(2-methylbutanoyl)dihydrolipoamide is used to produce 2-methylbutanoyl-CoA; dihydrolipoamide [PMID 1943690].
methylmalonic acid is used to produce (R)-methylmalonyl-CoA.
2-oxoglutaric acid is used to produce (S)-methylmalonaldehydic acid, 3-methyl-2-oxobutanoic acid, 3-methyl-2-oxovaleric acid, 4-methyl-2-oxopentanoic acid, L-glutamic acid.
(S)-3-aminoisobutyric acid is used to produce (S)-methylmalonaldehydic acid, L-glutamic acid.
(S)-3-hydroxyisobutyric acid is used to produce (S)-methylmalonaldehydic acid.
4-methyl-2-oxopentanoic acid is used to produce 3-Methyl-1-hydroxybutyl-ThPP.
2-methyl-1-hydroxypropylthiamine diphosphate is used to produce S(8)-(2-methylbutanoyl)dihydrolipoamide, S(8)-(2-methylpropanoyl)dihydrolipoamide, thiamine(1+) diphosphate.
3-Methyl-1-hydroxybutyl-ThPP is used to produce S(8)-(3-methylbutanoyl)dihydrolipoamide, thiamine(1+) diphosphate.
thiamine(1+) diphosphate is used to produce 2-methyl-1-hydroxypropylthiamine diphosphate, 3-Methyl-1-hydroxybutyl-ThPP.
ABAT controls production of (S)-3-aminoisobutyric acid, (S)-methylmalonaldehydic acid, 2-oxoglutaric acid, L-glutamic acid.
ACAA2 controls production of acetyl-CoA, propionyl-CoA.
ACAD8 controls production of methacrylyl-CoA [PMID 9889013, 11013134, 12359132, 14752098].
ACADM controls production of 2-methylbutanoyl-CoA, 2-methylcrotonoyl-CoA, 3-methylbut-2-enoyl-CoA, isobutyryl-CoA, isovaleryl-CoA; methacrylyl-CoA [PMID 11013134].
ACADS controls production of 2-methylcrotonoyl-CoA, methacrylyl-CoA.
ACADSB controls production of 2-methylcrotonoyl-CoA [PMID 10832746, 11013134]; methacrylyl-CoA.
ACAT1 controls production of Coenzyme A, acetoacetyl-CoA.
ALDH2 controls production of NADH, methylmalonic acid.
ALDH6A1 controls production of propionyl-CoA [PMID 1527093, 10947204]; NADH; hydrogencarbonate [PMID 10947204].
AOX1 controls production of hydrogen peroxide [PMID 43154, 6380540, 11050152, 11306106, 14709625, 22279051]; methylmalonic acid.
AUH controls production of (3S)-3-hydroxy-3-methylglutaryl-CoA [PMID 3082934, 12434311].
BCAT1 controls production of 3-methyl-2-oxovaleric acid, 4-methyl-2-oxopentanoic acid, L-glutamic acid; 3-methyl-2-oxobutanoic acid [PMID 16141215].
BCKDHA controls production of 2-methyl-1-hydroxypropylthiamine diphosphate, 3-Methyl-1-hydroxybutyl-ThPP, S(8)-(2-methylbutanoyl)dihydrolipoamide, S(8)-(2-methylpropanoyl)dihydrolipoamide, S(8)-(3-methylbutanoyl)dihydrolipoamide, thiamine(1+) diphosphate.
BCKDHB controls production of S(8)-(2-methylpropanoyl)dihydrolipoamide [PMID 2699399, 9665099]; 2-methyl-1-hydroxypropylthiamine diphosphate, 3-Methyl-1-hydroxybutyl-ThPP, S(8)-(2-methylbutanoyl)dihydrolipoamide, S(8)-(3-methylbutanoyl)dihydrolipoamide, thiamine(1+) diphosphate.
DBT controls production of 2-methylbutanoyl-CoA, dihydrolipoamide, isobutyryl-CoA, isovaleryl-CoA.
DLD controls production of NADH, hydron; lipoamide [PMID 15355973].
ECHS1 controls production of (2S,3S)-3-hydroxy-2-methylbutanoyl-CoA, (S)-methylmalonaldehydic acid, 3-methylbut-2-enoyl-CoA; (S)-3-hydroxyisobutyryl-CoA [PMID 9073515, 26251176].
HIBADH controls production of (S)-methylmalonaldehydic acid.
HIBCH controls production of (S)-3-hydroxyisobutyric acid, Coenzyme A.
HMGCL controls production of acetoacetic acid [PMID 8440722]; acetyl-CoA.
HMGCS2 controls production of Coenzyme A; (3S)-3-hydroxy-3-methylglutaryl-CoA [PMID 1358203, 7893153, 11479731].
HSD17B10 controls production of (2S,3S)-3-hydroxy-2-methylbutanoyl-CoA; 2-methylacetoacetyl-CoA [PMID 12696021, 15342248].
IVD controls production of 3-methylbut-2-enoyl-CoA.
Each of MCCC1, MCCC2 controls production of trans-3-methylglutaconyl-CoA [PMID 7356336, 11170888, 11181649, 11406611, 16023992].
MCEE controls production of (R)-methylmalonyl-CoA [PMID 11481338, 13934211].
MMUT controls production of succinyl-CoA.
OXCT1 controls production of acetoacetyl-CoA, succinic acid.
Each of PCCA, PCCB controls production of (S)-methylmalonyl-CoA [PMID 6765947, 13752080, 16023992].
Coenzyme A reacts with (S)-methylmalonaldehydic acid, 2-methylacetoacetyl-CoA, NAD(+), S(8)-(2-methylbutanoyl)dihydrolipoamide, S(8)-(2-methylpropanoyl)dihydrolipoamide, S(8)-(3-methylbutanoyl)dihydrolipoamide, water.
acetoacetic acid reacts with succinyl-CoA.
acetoacetyl-CoA reacts with acetyl-CoA, water.
acetyl-CoA reacts with water.
water reacts with (S)-methylmalonaldehydic acid, NAD(+).
Each of 3-methylbut-2-enoyl-CoA, propionyl-CoA reacts with hydrogencarbonate.
Each of L-leucine, L-valine, L-isoleucine reacts with 2-oxoglutaric acid.
NAD(+) reacts with (S)-methylmalonaldehydic acid, dihydrolipoamide.
L-glutamic acid reacts with (S)-methylmalonaldehydic acid.
Each of 3-methyl-2-oxobutanoic acid, 3-methyl-2-oxovaleric acid, 4-methyl-2-oxopentanoic acid reacts with thiamine(1+) diphosphate.
lipoamide reacts with 2-methyl-1-hydroxypropylthiamine diphosphate, 3-Methyl-1-hydroxybutyl-ThPP.
2-oxoglutaric acid reacts with (S)-3-aminoisobutyric acid.
2-methyl-1-hydroxypropylthiamine diphosphate reacts with 3-Methyl-1-hydroxybutyl-ThPP.
Found in complexes with one another: BCKDHA, BCKDHB [PMID 3593587, 10745006, 14681455, 17329260].

Genes (30): ABAT, ACAA2, ACAD8, ACADM, ACADS, ACADSB, ACAT1, ALDH2, ALDH6A1, AOX1, AUH, BCAT1, BCKDHA, BCKDHB, DBT, DLD, ECHS1, HIBADH, HIBCH, HMGCL, HMGCS2, HSD17B10, IVD, MCCC1, MCCC2, MCEE, MMUT, OXCT1, PCCA, PCCB
Small molecules (47): (2S,3S)-3-hydroxy-2-methylbutanoyl-CoA; (3S)-3-hydroxy-3-methylglutaryl-CoA; (R)-methylmalonyl-CoA; (S)-3-aminoisobutyric acid; (S)-3-hydroxyisobutyric acid; (S)-3-hydroxyisobutyryl-CoA; (S)-methylmalonaldehydic acid; (S)-methylmalonyl-CoA; 2-methyl-1-hydroxypropylthiamine diphosphate; 2-methylacetoacetyl-CoA; 2-methylbutanoyl-CoA; 2-methylcrotonoyl-CoA; 2-oxoglutaric acid; 3-Methyl-1-hydroxybutyl-ThPP; 3-hydroxyisovaleryl-CoA; 3-methyl-2-oxobutanoic acid; 3-methyl-2-oxovaleric acid; 3-methylbut-2-enoyl-CoA; 4-methyl-2-oxopentanoic acid; Coenzyme A; L-glutamic acid; L-isoleucine; L-leucine; L-valine; NAD(+); NADH; S(8)-(2-methylbutanoyl)dihydrolipoamide; S(8)-(2-methylpropanoyl)dihydrolipoamide; S(8)-(3-methylbutanoyl)dihydrolipoamide; acetoacetic acid; acetoacetyl-CoA; acetyl-CoA; dihydrolipoamide; hydrogen peroxide; hydrogencarbonate; hydron; isobutyryl-CoA; isovaleryl-CoA; lipoamide; methacrylyl-CoA; methylmalonic acid; propionyl-CoA; succinic acid; succinyl-CoA; thiamine(1+) diphosphate; trans-3-methylglutaconyl-CoA; water

Pathway: 3-Hydroxyisobutyric Aciduria